MNXR165562: cyanophycinase

Reaction: [L-4-(L-arginin-2-N-yl)aspartate](n) + H2O = [L-4-(L-arginin-2-N-yl)aspartate](n-1) + L-4-(L-arginin-2-N-yl)aspartate
Not balanced or not checked.
Compounds:
- [L-4-(L-arginin-2-N-yl)aspartate](n) (MNXM1088866; rheaP:13728)
- H2O (WATER; mnx:WATER), H2O, charge 0, SMILES [H]O[H]
- [L-4-(L-arginin-2-N-yl)aspartate](n-1) (MNXM1088869; rheaP:13734)
- L-4-(L-arginin-2-N-yl)aspartate (MNXM8339; chebi:137991), C10H19N5O5, charge 0, SMILES NC(=[NH2+])NCCC[C@H](NC(=O)C[C@H]([NH3+])C(=O)[O-])C(=O)[O-]
EC numbers: 3.4.15.6 (cyanophycinase)

The same reaction in each source database:
- Rhea 12845: [L-4-(L-arginin-2-N-yl)aspartate](n) + H2O = [L-4-(L-arginin-2-N-yl)aspartate](n-1) + L-4-(L-arginin-2-N-yl)aspartate
